Organism: Homo sapiens
Category: Metabolite Pathway / Drug Action

Summary:
Pindolol is a beta adrenoceptor antagonist used to treat hypertension, edema, ventricular tachycardias, and atrial fibrillation. It can be found under the brand names Viskazide and Visken. Pindolol is a first generation non-selective beta blocker used in the treatment of hypertension. Early research into the use of pindolol found it had chronotropic effects, and so further investigation focused on the treatment of arrhythmia. Blocking beta-1 adrenergic receptors in the heart results in decreased heart rate and blood pressure. Beta-1 receptors are G-protein-coupled receptors (specifically Gs alpha subunit) whose action is exerted through the cyclic AMP (cAMP) and cAMP-dependent protein kinase action with resultant calcium ion concentration increases. Increased intracellular calcium increase inotropy in the heart through calcium-induced exchange facilitated by the sarcoplasmic reticulum. Myosin light chains phosphorylated by PKA lead to contractility in muscle cells. Normally, activation of the beta-1 receptor in the heart increases sinoatrial (SA) nodal, atrioventricular (AV) nodal, and ventricular muscular firing, which leads to increased heart rate and contractility. Stroke volume and cardiac output will also increase as a result. In the kidney, renin is released when smooth muscle cells in the juxtaglomerular apparatus are activated. Blood volume is eventually increased because of the downstream production of angiotensin II and aldosterone production triggered by renin. Ordinarily, this adrenergic response results in increased inotropy, chronotropy, and dromotropy. The blockade of this pathway with beta-1 blockers results in decreased contractility (inotropy), decreased heart rate (chronotropy), increased relaxation (lusitropy), and decreased cardiac conduction times (dromotropy).

Proteins:
Tropomyosin alpha-1 chain (TPM1, P09493); Tropomyosin beta chain (TPM2, P07951); Beta-1 adrenergic receptor (ADRB1, P08588); Ryanodine receptor 2 (RYR2, Q92736); cAMP-dependent protein kinase type I-alpha regulatory subunit (PRKAR1A, P10644); Sodium/calcium exchanger 1 (SLC8A1, P32418); Sarcoplasmic/endoplasmic reticulum calcium ATPase 2 (ATP2A2, P16615); cAMP-dependent protein kinase catalytic subunit alpha (PRKACA, P17612)

Compounds and other labels in the diagram:
Activation; Adenosine diphosphate; Adenosine triphosphate; Calcium; Epinephrine; Phosphate; Pindolol; Sodium; Troponin; Water

References:
PMID 29126136, PMID 4398866, PMID 7049208, PMID 29763157, PMID 10441323, PMID 10441324, PMID 2844796, PMID 1374913, PMID 11241183, PMID 14702039, PMID 15046072, PMID 8809036

Pathway: Pindolol B1-Adrenergic Cardiac Muscle Relaxation Action Pathway (SMP0126651, PW128254)